Pathway figure: Ubiquitin-like protein activation by E1 enzymes: the apex for downstream signalling pathways
Paper: Ubiquitin-like protein activation by E1 enzymes: the apex for downstream signalling pathways. Brenda A. Schulman, et al. Nat Rev Mol Cell Biol. ;10(5):319-331. PMC2712597, F6
Automatic matches of the figure's words to Homo sapiens gene names (unchecked): RHD, MOCS3, NFS1, URM1, MT-TA
Automatic matches of the figure's words to Mus musculus gene names (unchecked): Rhd, Mocs3, Nfs1, Urm1, oh, mt-Ta

Caption: Uba4 and its mammalian homologue MOCS3 function to promote both sulfur transfer reactions through URM1 as well as the conjugation of URM1 to other proteins via an isopeptide bond. URM1 forms an adenylate intermediate with the adenylation domain of MOCS3 or Uba4. A reactive Cys (residue 397) in the Rhodanese homology domain (RHD) of UBA4 becomes persulfurated likely via the action of nitrogen fixing bacteria S-like protein (Nfs1) in a reaction that requires Cysteine (Cys). Through a process that is poorly understood from a mechanistic perspective, the adenylate on URM1 is replaced by a sulfur from the persulfide on Cys397, forming URM1 thiocarboxylate. URM1-thiocarboxylate associates with the ATP binding subunit of a heterodimeric enzyme complex required for conversion of uridine-mcm5 in the anti-codon of U-rich tRNAs to the 2-thiouridine-mcm5 derivative. In yeast, this complex is composed of Needs CLA4 for Survival 2 (Ncs2), Ncs6, and a previously unstudied protein Yor251c. The ATP associated with Ncs6 has been proposed to make an adenylate with uridine, as an intermediate for the trans-thiolation reaction. 2-Thiouridine-mcm5 is crucial for the fidelity of translation. In a separate process, URM1 has been proposed to be conjugated to the alkyl hydroperoxide reductase Ahp1 in yeast but the molecular intermediates in this process are not defined.
